Sweet Warning: Mucin-Type O-Glycans in Cancer
A Sweet Warning: Mucin-Type O-Glycans in Cancer. Yuhan Zhang, et al. Cells. 2022 Nov;11(22):3666. PMC9688771, F2

Src facilitates the relocalization of GALNTs from Golgi to ER by promoting the binding of GBF1 to Arf1. The transfer of GALNTs from Golgi to ER is called “GALA pathway”, which is essential for tumor growth. The transport of GALNTs from Golgi to ER is dependent on the GTP exchange factors GBF1 and Arf-GDP, Src induces the formation of tubular transport carriers containing GALNTs and also phosphorylates GBF1, where phosphorylation of two sites on GBF1, Y876, and Y898, and facilitates the binding of GBF1 to Arf-GDP. This led to the efflux of GALNTs from the Golgi membrane and their eventual relocalization to the ER.

Possible Homo sapiens genes, matched automatically to the figure's text: SRC, GBF1, GAL
Possible Mus musculus genes, matched automatically to the figure's text: Src, Gbf1, Gal
